PSMF1 (proteasome (prosome, macropain) inhibitor subunit 1 (PI31))
Signalling relations curated in SPIKE. Organism: Homo sapiens.

Interacts with: KHDRBS3 (IP) [PMID 16189514, 16713569]; QKI (IP) [PMID 16713569]; RNF126 (IP) [PMID 16189514, 16713569]; TRAF2 (IP) [PMID 16189514, 16713569]; CD2BP2 (Y2H) [PMID 16000308]; RBMX (IP) [PMID 16189514, 16713569]; PDLIM7 (IP) [PMID 16189514, 16713569]; CTBP2 (IP) [PMID 16189514, 16713569]; BEND7 (IP) [PMID 16713569]; RBFOX1 (Y2H) [PMID 16713569]; MIEF2 (IP) [PMID 16713569]; NUDT21 (IP) [PMID 16189514, 16713569]; CCDC85B (Y2H) [PMID 16189514]; HOOK2 (IP) [PMID 16189514, 16713569]; RHOXF2 (Y2H) [PMID 16189514]; MAGEA11 (IP) [PMID 16189514, 16713569]